PCNT (pericentrin)
Signalling relations curated in SPIKE. Organism: Homo sapiens.

Interacts with: PSMD4 [PMID 17891176]; DISC1 (Y2H) [PMID 15094396, 17145710]